# Glycerol-3-phosphate dehydrogenase, mitochondrial (GPD2, UniProt P43304)

Organism: Homo sapiens
Cofactors: FAD
EC: 1.1.5.3

## Reactions catalysed
Glycerol 3-phosphate + Quinone => Dihydroxyacetone phosphate + Hydroquinone
Glycerol 3-phosphate => LysoPA(16:0/0:0)
Dihydroxyacetone phosphate + Quinone => Glycerol 3-phosphate + Hydroquinone
Dihydroxyacetone phosphate => Glycerol 3-phosphate
Coenzyme Q10 + Glycerol 3-phosphate => Ubiquinol-8 + Dihydroxyacetone phosphate